Drug: Butane (NF)
KEGG drug D03186

## Properties
Formula: C4H10
Exact mass: 58.0783
Mol weight: 58.12

## Efficacy
Pharmaceutic aid (aerosol propellant)

## Comment
Same as: C21390

## Cross-references
CAS: 106-97-8
PubChem: 17397340
PDB-CCD: NBU[PDBj]
LigandBox: D03186
NIKKAJI: J4.041J
